# mmu-miR-30c-5p

Organism: Mus musculus
Source: miRTarBase
Content: experimentally tested microRNA to target interactions; genes are those of the organism named

Repressed targets with strong evidence (11):
- Smad1 (SMAD family member 1): Luciferase reporter assay, qRT-PCR; PMID 24555094
- Egfr (epidermal growth factor receptor): Luciferase reporter assay, qRT-PCR; PMID 24555094
- Ccne2 (cyclin E2): Luciferase reporter assay, qRT-PCR; PMID 24555094
- Timp3 (tissue inhibitor of metalloproteinase 3): Luciferase reporter assay, qRT-PCR; PMID 24555094
- Mtdh (metadherin): Luciferase reporter assay, qRT-PCR; Immunofluorescence, Luciferase reporter assay, qRT-PCR, Western blot (site UACAACAGUUACCUGUUUACAA); PMID 24555094, 27882943
- Runx1 (runt related transcription factor 1): Luciferase reporter assay, Western blot; PMID 19114653
- Fasn (fatty acid synthase): Immunoprecipitaion, qRT-PCR, Western blot; PMID 28088781
- Celsr3 (cadherin, EGF LAG seven-pass G-type receptor 3): Luciferase reporter assay, qRT-PCR; PMID 24555094
- Snai1 (snail family zinc finger 1): Luciferase reporter assay, Western blot; PMID 21945074
- Mdm2 (MDM2 proto-oncogene): Luciferase reporter assay, qRT-PCR; PMID 24555094
- Twf1 (twinfilin actin binding protein 1): Luciferase reporter assay, qRT-PCR; PMID 24555094

Weak evidence from HITS-CLIP, PMID 19536157 (2):
- Tnrc6b (trinucleotide repeat containing 6b)
- Wdr89 (WD repeat domain 89)

Weak evidence from HITS-CLIP, PMID 21258322 (5):
Csf1 Lpar3 Cd300a Zfp9 Trp53rkb

Weak evidence from HITS-CLIP, PMID 23142080 (9):
Ptrhd1, Tbc1d5, Camk4, Slc16a1, Cdk13, Cep170b, Fam227a, Serpine1, Ing1

Weak evidence from HITS-CLIP, PMID 23597149 (2):
Il18r1 Reep4

Weak evidence from HITS-CLIP, PMID 25083871 (18):
- Amer1 (APC membrane recruitment 1)
- Nfatc3 (nuclear factor of activated T cells, cytoplasmic, calcineurin dependent 3)
- Wdr44 (WD repeat domain 44)
- Hoxb3 (homeobox B3)
- Six4 (sine oculis-related homeobox 4)
- Strip1 (striatin interacting protein 1)
- Pigh (phosphatidylinositol glycan anchor biosynthesis, class H)
- Eno2 (enolase 2, gamma neuronal)
- Ints12 (integrator complex subunit 12)
- Gskip (GSK3B interacting protein)
- Pgr (progesterone receptor)
- Rrad (Ras-related associated with diabetes)
- Dpy19l1 (dpy-19 like C-mannosyltransferase 1)
- Zfp446 (zinc finger protein 446)
- Mesd (mesoderm development LRP chaperone)
- Tomm70a (translocase of outer mitochondrial membrane 70A)
- Ice2 (interactor of little elongation complex ELL subunit 2)
- Zfp711 (zinc finger protein 711)
